Gnat2 mouse PMID:23580486
Organism: Mus musculus
Type: Gene Ontology causal activity model
Gene products: Gnat2

Activities:
1. activity of Gnat2 [mutant phenotype: PMID 23580486]
   occurs in: retina [PMID 23580486]
   is causally upstream of or within tissue remodeling [mutant phenotype: PMID 23580486]
2. activity of Gnat2 [mutant phenotype: PMID 23580486]
   occurs in: Mueller cell [PMID 23580486]
   is causally upstream of or within reactive gliosis [mutant phenotype: PMID 23580486]
3. activity of Gnat2 [mutant phenotype: PMID 23580486]
   is causally upstream of or within cell morphogenesis [mutant phenotype: PMID 23580486]
4. activity of Gnat2 [mutant phenotype: PMID 23580486]
   is causally upstream of or within intracellular protein localization [mutant phenotype: PMID 23580486]
5. activity of Gnat2 [mutant phenotype: PMID 23580486]
   is causally upstream of or within homeostasis of number of retina cells [mutant phenotype: PMID 23580486]
6. activity of Gnat2 [mutant phenotype: PMID 23580486]
   is causally upstream of or within gene expression [mutant phenotype: PMID 23580486]
7. activity of Gnat2 [mutant phenotype: PMID 23580486]
   is causally upstream of or within cone retinal bipolar cell differentiation [mutant phenotype: PMID 23580486]